cdc42 (ZFIN:ZDB-GENE-030131-8783)
Organism: Danio rerio
Type: Gene Ontology causal activity model

Annotated activities:
- cdc42 acts causally upstream of or within cilium assembly [genetic interaction: PMID 26895965]
- cdc42 acts causally upstream of or within photoreceptor cell maintenance [mutant phenotype: PMID 26024121]
- cdc42 acts causally upstream of or within camera-type eye photoreceptor cell development [mutant phenotype: PMID 23766535]
- cdc42 acts causally upstream of or within filopodium assembly [mutant phenotype: PMID 25584797]
- cdc42 acts causally upstream of or within kidney development [genetic interaction: PMID 23766535]
- cdc42 acts causally upstream of or within melanosome transport [mutant phenotype: PMID 26024121]
- cdc42 acts causally upstream of or within photoreceptor cell development [mutant phenotype: PMID 26024121]
- cdc42 acts causally upstream of or within cell migration involved in gastrulation [genetic interaction: PMID 22911626]
- cdc42 acts causally upstream of or within sprouting angiogenesis [mutant phenotype: PMID 25584797]
- cdc42 acts causally upstream of or within retina development in camera-type eye [genetic interaction: PMID 26024121]
- cdc42 has protein binding; input cdc42 [physical interaction: PMID 25584797]
- cdc42 has protein binding; input fmnl3 [physical interaction: PMID 25584797]